The Potassium Channel Regulatory Protein Sup-10 (Sup-10) Family (TC 8.A.119)

Transporter Classification Database family. Class 8: Accessory Factors Involved in Transport; subclass 8.A: Auxiliary transport proteins. 6 transport systems.

8.A.119.1.1  Sup-10 of 332 aas and 2 TMSs, one near the N-terminus, and one at the C-terminus. It plays a role in K+ channel (Sup-9) regulation in C. elegans (see 1.A.1.9.7) (de la Cruz et al. 2003).
  Example: Sup-10 of Caenorhabditis elegans
  Protein: sup-10 (Q17374) - Putative potassium channel regulatory protein sup-10 - Caenorhabditis elegans - 2 TMS - Membrane / Single-pass type I membrane protein

8.A.119.1.2  Major sperm protein of 489 aas and 2 TMSs, one near the N-terminus, and one at the C-terminus. It is a central component in molecular interactions underlying sperm motility. It forms an extensive filament system that extends from sperm villipoda along the leading edge of the pseudopod.
  Example: Major sperm protein of Trichuris suis (pig whipworm)
  Protein: KFD48556 - KFD48556.1 hypothetical protein M513_10567 - Trichuris suis - 1 TMS

8.A.119.1.3  Uncharacterized protein of 214 aas and 2 TMSs, one C-terminal and one N-terminal.
  Example: UP of Necator americanus (Human hookworm)
  Protein: W2U1N3 - Uncharacterized protein - Necator americanus (Human hookworm) - 1 TMS

8.A.119.1.4  Uncharacterized protein of 233 aas and 2 TMSs.
  Example: UP of Anisakis simplex (herring worm)
  Protein: VDK43359.1 - unnamed protein product - Anisakis simplex - 2 TMS

8.A.119.1.5  Uncharacterized protein of 271 aas and 1 TMSs.
  Example: Eukaryota Metazoa, Nematoda UP of Toxocara canis (dog roundworm)
  Protein: VDM41692.1 - unnamed protein product - Toxocara canis

8.A.119.1.6  MSP (Major sperm protein) domain-containing protein (pfam00635) of 142 aas and 1 TMS.
  Example: Eukaryota Metazoa, Nematoda MSP protein of Oesophagostomum dentatum
  Protein: KHJ84202.1 - MSP domain protein - Oesophagostomum dentatum